Pathway figure: Proposed mechanisms of skeletal muscle dysfunction in COPD patients.Abbreviations: COPD, chronic obstructive pulmonary disease; UPP, ubiquitin/proteasomal pathway
Paper: Skeletal muscle dysfunction in patients with chronic obstructive pulmonary disease. Ho Cheol Kim, et al. Int J Chron Obstruct Pulmon Dis. 2008 Dec;3(4):637-658. PMC2650609, F3
Automatic matches of the figure's words to Homo sapiens gene names (unchecked): COPD, ARCN1, UPP1, MRFAP1L2, UPRT, FBN1
